MNXR99320: Beta oxidation fatty acid

Reaction: NADH (MNXM10) + acetyl-CoA (MNXM1104266) + FADH2 (MNXM1105762) + C16:1 fatty acyl-coa, derived from C18:1 (MNXM162823) = FAD (MNXM1364149) + (9Z)-octadecenoyl-CoA (MNXM1364155) + CoA (MNXM727276) + NAD(+) (MNXM8) + H2O (WATER)
Not balanced or not checked.
Compounds:
- NADH (MNXM10; chebi:57945), C21H27N7O14P2, charge -2, SMILES NC(=O)C1=CN([C@@H]2O[C@H](COP(=O)([O-])OP(=O)([O-])OC[C@H]3O[C@@H](N4C=NC5=C4N=CN=C5N)[C@H](O)[C@@H]3O)[C@@H](O)[C@H]2O)C=CC1
- acetyl-CoA (MNXM1104266; chebi:57288), C23H34N7O17P3S, charge -4, SMILES CC(=O)SCCNC(=O)CCNC(=O)[C@H](O)C(C)(C)COP(=O)([O-])OP(=O)([O-])OC[C@H]1O[C@@H](N2C=NC3=C2N=CN=C3N)[C@H](O)[C@@H]1OP(=O)([O-])[O-]
- FADH2 (MNXM1105762; chebi:58307), C27H33N9O15P2, charge -2, SMILES CC1=CC2=C(C=C1C)N(C[C@H](O)[C@H](O)[C@H](O)COP(=O)([O-])OP(=O)([O-])OC[C@H]1O[C@@H](N3C=NC4=C3N=CN=C4N)[C@H](O)[C@@H]1O)C1=C(N2)C(=O)NC(=O)N1
- C16:1 fatty acyl-coa, derived from C18:1 (MNXM162823; biggM:c161_7Ecoa)
- FAD (MNXM1364149; chebi:57692), C27H33N9O15P2, charge 0, SMILES CC1=CC2=C(C=C1C)N(C[C@H](O)[C@H](O)[C@H](O)COP(=O)(O)OP(=O)(O)OC[C@H]1O[C@@H](N3C=NC4=C3N=CN=C4N)[C@H](O)[C@@H]1O)C1=NC(=O)NC(=O)C1=N2
- (9Z)-octadecenoyl-CoA (MNXM1364155; chebi:57387), C39H64N7O17P3S, charge -4, SMILES CCCCCCCC/C=C\CCCCCCCC(=O)SCCNC(=O)CCNC(=O)[C@H](O)C(C)(C)COP(=O)([O-])OP(=O)([O-])OC[C@H]1O[C@@H](N2C=NC3=C2N=CN=C3N)[C@H](O)[C@@H]1OP(=O)([O-])[O-]
- CoA (MNXM727276; chebi:57287), C21H32N7O16P3S, charge -4, SMILES CC(C)(COP(=O)([O-])OP(=O)([O-])OC[C@H]1O[C@@H](N2C=NC3=C2N=CN=C3N)[C@H](O)[C@@H]1OP(=O)([O-])[O-])[C@@H](O)C(=O)NCCC(=O)NCCS
- NAD(+) (MNXM8; chebi:57540), C21H26N7O14P2, charge -1, SMILES NC(=O)C1=CC=C[N+]([C@@H]2O[C@H](COP(=O)([O-])OP(=O)([O-])OC[C@H]3O[C@@H](N4C=NC5=C4N=CN=C5N)[C@H](O)[C@@H]3O)[C@@H](O)[C@H]2O)=C1
- H2O (WATER; mnx:WATER), H2O, charge 0, SMILES [H]O[H]

The same reaction in each source database:
- BiGG FAOXC181_9Zm (Beta oxidation fatty acid): Acetyl-CoA + Flavin adenine dinucleotide reduced + H+ + Nicotinamide adenine dinucleotide - reduced + C16:1 fatty acyl-coa, derived from C18:1 = Coenzyme A + Flavin adenine dinucleotide oxidized + H2O H2O + Nicotinamide adenine dinucleotide + Octadecenoyl-CoA (n-C18:1CoA)
